[3H]9-cis-retinoic acid
Type: synthetic organic

Targets:
Retinoic acid receptor-α [Rara] (agonist, full agonist; pKd 9.6; mouse; PMID 8380496)
Retinoic acid receptor-β [Rarb] (agonist, full agonist; pKd 9.4; mouse; PMID 8380496)
Retinoic acid receptor-γ [Rarg] (agonist, full agonist; pKd 9.2; mouse; PMID 8380496)
Retinoid X receptor-α [Rxra] (agonist, full agonist; pKd 7.8; mouse; PMID 8380496)
Retinoid X receptor-β [Rxrb] (agonist, full agonist; pKd 7.7; mouse; PMID 8380496)
Retinoid X receptor-γ [Rxrg] (agonist, full agonist; pKd 7.9; mouse; PMID 8380496)